FRAT2: innate immunity interactions
Curated in InnateDB. Organism: Homo sapiens.

- GSK3B physically interacts with FRAT2 (physical interaction). anti tag coimmunoprecipitation, kidney cell line, PMID 15522877
- Phosphorylation of FRAT2 by GSK3B (phosphorylation; GSK3B as enzyme, FRAT2 as enzyme target). protein kinase assay, PMID 15522877